compound 13r [PMID: 23639540]
Type: synthetic organic

Targets:
- activin A receptor type 1 [ACVR1] (inhibitor, inhibition, non-selective; pIC50 8.3; human; PMID 23639540)
- activin A receptor type 1B [ACVR1B] (inhibitor, inhibition; pIC50 6.7; human; PMID 23639540)
- activin A receptor type IL [ACVRL1] (inhibitor, inhibition, non-selective; pIC50 8.3; human; PMID 23639540)
- bone morphogenetic protein receptor type IA [BMPR1A] (inhibitor, inhibition, non-selective; pIC50 8.3; human; PMID 23639540)
- bone morphogenetic protein receptor type IB [BMPR1B] (inhibitor, inhibition, non-selective; pIC50 8.3; human; PMID 23639540)
- transforming growth factor beta receptor 1 [TGFBR1] (inhibitor, inhibition, non-selective; pIC50 7.1; human; PMID 23639540)